MNXR206950: reaction in the MetaNetX namespace

Reaction: benzene-1,2,4-triamine (MNXM43499) [side 1] = benzene-1,2,4-triamine (MNXM43499) [side 2]
Mass and charge balanced. Transport between compartments.

The same reaction in each source database:
- VMH TABtex: 1,2,4-Triaminobenzene [extracellular] => 1,2,4-Triaminobenzene [periplasm]
